Regulon: HTCS_Fru regulon
Organism: Bacteroides vulgatus ATCC 8482
Source: RegPrecise 3
Regulator type: Transcription factor
Size: 5 genes in 2 operons
Method: comparative genomics reconstruction; positions are relative to the first gene's start codon
Biological process: Fructosides utilization; Fructose utilization
Effector: Fructose
Regulator family: [Other]
Regulator locus tag: BVU_0149
Regulog: HTCS_Fru - Bacteroidaceae

Regulated operons:
Operon scrL-fruP-fruK-HTCS_Fru
  Site: GTAACATTT-(12)-GAAACAAAT at -19 (score 8.4)
  scrL (BVU_1663): Sucrose-6-phosphate hydrolase (EC 3.2.1.26)
  fruP (BVU_1664): Predicted fructose transporter
  fruK (BVU_1665): Fructokinase (EC 2.7.1.4)
  HTCS_Fru (BVU_1666): Fructans utilization transcriptional hybrid regulator/sensor kinase, AraC family HTH
Operon BF3178
  Site: GAAACAAAA-(12)-GTAACAAAT at -97 (score 8.1)
  BF3178 (BVU_1662): Predicted fructan specific TonB-dependent receptor
